Relations of Homo sapiens DNAI3 in Comparative Toxicogenomics Database, through Pathway Commons
This database curates links between chemicals and genes. Its gene-to-gene pairs are inferred by rule, often only because both genes are linked to the same chemical, so the cited papers may not show a direct effect.

DNAI3 has its expression controlled by NOG [PMID 27188386].
DNAI3 is affected by 2,3,7,8-tetrachlorodibenzodioxine [PMID 22903824]; Arsenic Trioxide [PMID 26705709]; CGP 52608 [PMID 28238834]; S-(1,2-dichlorovinyl)-L-cysteine [PMID 35811015]; adefovir pivoxil [PMID 25596134]; benzo[a]pyrene [PMID 32234424]; benzo[a]pyrene diol epoxide I [PMID 20382639]; chloroacetaldehyde [PMID 25596134]; cisplatin [PMID 25596134, 27392435]; clodronic acid [PMID 25596134]; dioxygen [PMID 25596134]; dorsomorphin [PMID 27188386]; doxorubicin [PMID 25529476, 29803840, 30031762]; ethylparaben [PMID 37690743]; formaldehyde [PMID 23649840, 28937961]; hydroquinone O-beta-D-glucopyranoside [PMID 17103032]; ifosfamide [PMID 25596134]; lipopolysaccharide [PMID 35811015]; lucanthone [PMID 21148553]; methcathinone [PMID 22303338]; methyl methanesulfonate [PMID 23649840]; propanal [PMID 26079696]; silicon dioxide [PMID 25895662]; sunitinib [PMID 31533062]; valproic acid [PMID 23179753, 23527032, 24383497, 25979313, 26272509, 27188386].
DNAI3 is in a complex with RORA.